Extracellular exchange in Chlamydomonas reinhardtii
Subsystem of iRC1080, a genome-scale metabolic model of Chlamydomonas reinhardtii. It holds 45 reactions.

Boundary reactions, extracellular space, closed by default: Hypoxanthine; Allantoin; Ornithine; L-Glutamine; Urate; Sulfite; Sulfur; Selenite; L-Leucine; L-Arginine; D-Lactate; 6-Mercaptopurine; Thioguanine; Tegafur; 5-Fluorouracil; Citalopram; Lidocaine; Bicarbonate; D-Ribose; Nitrite; L-Histidine; Urea CH4N2O; Acetamide; Guanine; Adenine; Allantoate.
Boundary reactions, extracellular space, enters the system: Nitrate; Sulfate; Fe2+; Iron (Fe3+); Phosphate; Ammonium; Magnesium; Sodium; Photon (380 to 750 nm, visible spectrum).
Boundary reactions, extracellular space, leaves the system: Ethanol; Formate; Hydrogen; Glycolate; Succinate.
Boundary reactions, extracellular space, both ways: H+; H2O; O2; CO2; Acetate.